MNXR168794: alpha-D-galactosamine 1,6-phosphomutase

Reaction: alpha-D-galactosamine 1-phosphate (MNXM1371799) = D-galactosamine 6-phosphate (MNXM5116)
Mass and charge balanced.
Compounds:
- alpha-D-galactosamine 1-phosphate (MNXM1371799; chebi:142399), C6H13NO8P, charge -1, SMILES [NH3+][C@H]1[C@@H](OP(=O)([O-])[O-])O[C@H](CO)[C@H](O)[C@@H]1O
- D-galactosamine 6-phosphate (MNXM5116; chebi:71674), C6H13NO8P, charge -1, SMILES [NH3+][C@H]1C(O)O[C@H](COP(=O)([O-])[O-])[C@H](O)[C@@H]1O
EC numbers: 5.4.2.13 (phosphogalactosamine mutase); 5.4.2.d

The same reaction in each source database:
- KEGG R12221 (alpha-D-galactosamine 1,6-phosphomutase): D-Galactosamine 6-phosphate <=> alpha-D-Galactosamine 1-phosphate
- MetaCyc RXN-19879: D-galactosamine 6-phosphate <=> alpha-D-galactosamine-1-phosphate
- Rhea 46048: D-galactosamine 6-phosphate = alpha-D-galactosamine 1-phosphate
- ModelSEED rxn44630: D-Galactosamine 6-phosphate = D-Galactosamine 1-phosphate
